# lsr operon transcriptional repressor
KEGG ortholog K11531
Symbol: lsrR

## Pathways
* Quorum sensing (map02024)
* Biofilm formation - Escherichia coli (map02026)

## Functional classification
* KEGG Orthology (KO) > Brite Hierarchies > Protein families: genetic information processing > Transcription factors
* Transcription factors > Prokaryotic type > Other transcription factors > Others

## Genes in model organisms
* Escherichia coli K-12 MG1655: lsrR

## Cross-references
* COG: COG2390

## References
* Xavier KB and Bassler BL. Regulation of uptake and processing of the quorum-sensing autoinducer AI-2 in Escherichia coli. J Bacteriol 187:238-48 (2005) doi:10.1128/JB.187.1.238-248.2005
* Wang L et al. Cyclic AMP (cAMP) and cAMP receptor protein influence both synthesis and uptake of extracellular autoinducer 2 in Escherichia coli. J Bacteriol 187:2066-76 (2005) doi:10.1128/JB.187.6.2066-2076.2005
* Li J et al. Quorum sensing in Escherichia coli is signaled by AI-2/LsrR: effects on small RNA and biofilm architecture. J Bacteriol 189:6011-20 (2007) doi:10.1128/JB.00014-07
